MLNR
Organism: Mus musculus

Ligands in cell-cell communication lists:
- Ghrl (Appetite-regulating hormone): listed by Yuzwa 2016
- Mrln (Myoregulin): listed by Yuzwa 2016